rosarin
Homo sapiens, Comparative Toxicogenomics Database, MeSH C529149

Effects on cell and tissue processes:
- rosarin results in decreased cell growth, in Jurkat Cells (PMID 28189478)
